# DPDPE
Type: chemical
Organism: Homo sapiens
Identifier: CHEBI:73356

Targets:
- DPDPE (chemical) up-regulates the activity of OPRD1 by chemical activation. PMID 9686407